YAR010C (SGD:S000000068)
GO-CAM causal activity model. Organism: Saccharomyces cerevisiae S288C.

Annotated activities:
- YAR010C has RNA binding [PMID 9582191]
- YAR010C acts in retrotransposition [PMID 9582191]
Other statements:
- YAR010C (located in retrotransposon nucleocapsid) [PMID 9582191]